Variant: CHRM3 mutation
KEGG variant 1131v1, Homo sapiens
Type: Loss of function
Gene: CHRM3  muscarinic acetylcholine receptor M3

## Variations
* mutations; OmimVar: 118494

## Networks
* Neuroactive ligand signaling (nt06544)

## Diseases
* Prune belly syndrome (H02129)

## References
* Weber S et al. Muscarinic Acetylcholine Receptor M3 Mutation Causes Urinary Bladder Disease and a Prune-Belly-like Syndrome. Am J Hum Genet 89:668-74 (2011) doi:10.1016/j.ajhg.2011.10.007
